# The Ephrin (Ephrin) Family (TC 8.A.197)

Transporter Classification Database family. Class 8: Accessory Factors Involved in Transport; subclass 8.A: Auxiliary transport proteins.

The Ephrin (Ephrin) Family Chromosome 13q deletions encompassing EFNB2, which encodes the transmembrane protein ephrin-B2 (216 aas and one N-terminal TMS), cause syndromic forms of sensorineural hearing loss. In the cochlea, adjacent non-sensory epithelial cells are connected via gap junction channels, the activities of which are critical to maintain cochlear homeostasis. Ephrin-B2 promotes the assembly of connexin 30 (Cx30) gap junction plaques (GJPs) between adjacent non-sensory Deiters' cells (Defourny et al. 2021). Ephrin-B2 preferentially interacts with Cx30 in the periphery of the GJPs, i.e. where newly synthesized connexin hemichannels accrue to the GJP. Heterozygous mice encoding an Efnb2 null allele display excessive clathrin-mediated internalization of Cx30 GJPs in early postnatal stages. Ectopic activation of ephrin-B2 reverse signalling promotes the internalization of Cx30 GJPs. Thus, a cell-autonomous, Eph receptor-independent role of ephrin-B2 in the assembly of Cx30 GJPs is suggested. Early GJP degradation could play a role in the pathogenic process leading to progressive sensorineural hearing loss due to Efnb2/EFNB2 haploinsufficiency (Defourny et al. 2021). There are many ephrins: Ephrin A1 - 7; B1 - 4. These proteins play important roles in cancer and neurodegenerative diseases, and many review articles have been published on this subject. The EPH/ephrin system constitutes a bidirectional signaling pathway comprised of a family of tyrosine kinase receptors in tandem with their plasma membrane-bound ligands, the ephrins (Papadakos et al. 2022). Homologs appear to exist only in animals.